Phosphatidylinositol 3-kinase (PI3K) pathway: Activation of class IA/B PI3Ks occurs through the stimulation of receptor tyrosine kinases, which is induced by insulin and the concomitant assembly of receptor–PI3K complexes
Current Opinion on the Role of Neurogenesis in the Therapeutic Strategies for Alzheimer Disease, Parkinson Disease, and Ischemic Stroke; Considering Neuronal Voiding Function. Myung-Hoon Han, et al. Int Neurourol J. 2016 Dec;20(4):276-287. PMC5209581, F5

Phosphatidylinositol 3-kinase (PI3K) pathway: Activation of class IA/B PI3Ks occurs through the stimulation of receptor tyrosine kinases, which is induced by insulin and the concomitant assembly of receptor–PI3K complexes. Activated PI3Ks catalyze the conversion of PtdIns(4,5)P2 to PtdIns(3,4,5)P3. PtdIns(3,4,5)P3 serves as a second messenger that helps to activate protein kinase B (AKT). Through phosphorylation, activated AKT affects many important downstream signals, including mouse double minute 2 homolog (MDM2), nuclear factor kappa–light-chain-enhancer of activated B cells (NF-kB), endothelial nitric oxide synthase (eNOS), mammalian target of rapamycin (mTOR), and S6 kinase, and inhibits Forkhead box O (FOXO)s, Bcl-2-associated death promoter (BAD), and glycogen synthase kinase (GSK)-3β. RTKs, receptor tyrosine kinases; Ptdlns, phosphatidylinositol; PTEN, phosphatase and tensin homolog; SGK, serine/threonine-protein kinase; S6K, ribosomal protein S6 kinase.

Possible Homo sapiens genes, matched automatically to the figure's text: PTEN, MDM2, MTOR, FOXO1, BAD
